Pathway: L-arginine degradation via AST pathway
Organism: Acinetobacter baumannii (strain AYE)

Class: Amino-acid degradation

Sub-pathway: L-glutamate and succinate from L-arginine
Step 2 of 5: N-succinylarginine dihydrolase, gene astB (ABAYE0355), UniProt B0V7X3, EC 3.5.3.23
  N(2)-succinyl-L-arginine + 2 H2O + 2 H(+) = N(2)-succinyl-L-ornithine + 2 NH4(+) + CO2 [RHEA:19533]
  Function: Catalyzes the hydrolysis of N(2)-succinylarginine into N(2)-succinylornithine, ammonia and CO(2).
  Evidence for the pathway: by sequence model
Step 5 of 5: Succinylglutamate desuccinylase, gene astE (ABAYE0356), UniProt B0V7X4, EC 3.5.1.96
  N-succinyl-L-glutamate + H2O = L-glutamate + succinate [RHEA:15169]
  Cofactors: Zn(2+)
  Function: Transforms N(2)-succinylglutamate into succinate and glutamate.
  Evidence for the pathway: by sequence model
